Rbfox2 (MGI:MGI:1933973)
GO-CAM causal activity model. Organism: Mus musculus.

Annotated activities:
- Rbfox2 has RNA binding [PMID 11401487]
- Rbfox2 has mRNA binding [PMID 22357600]
- Rbfox2 acts causally upstream of or within neuromuscular process controlling balance [PMID 22357600]
- Rbfox2 acts causally upstream of or within cardiac conduction [PMID 32109384]
- Rbfox2 acts causally upstream of or within radial glia guided migration of Purkinje cell (occurs in cerebellum) [PMID 22357600]
- Rbfox2 acts causally upstream of or within regulation of heart rate by cardiac conduction [PMID 32109384]
- Rbfox2 acts causally upstream of or within regulation of alternative mRNA splicing, via spliceosome (input Scn8a) [PMID 22357600]
- Rbfox2 acts causally upstream of or within alternative mRNA splicing, via spliceosome (input Kcnd3; input Scn5a) [PMID 32109384]
- Rbfox2 acts causally upstream of or within dendrite morphogenesis (occurs in cerebellum; occurs in Purkinje cell) [PMID 22357600]
- Rbfox2 acts causally upstream of or within alternative mRNA splicing, via spliceosome (occurs in heart; input Kcnd3; input Scn5a) [PMID 32109384]
- Rbfox2 acts causally upstream of or within regulation of alternative mRNA splicing, via spliceosome [PMID 22357600]
- Rbfox2 has protein binding; input Fyn [PMID 9185665]
Other statements:
- Rbfox2 (located in nucleus (part of cerebellum; part of Purkinje cell)) [PMID 21177649]
- Rbfox2 (located in nucleus (part of cerebellum; part of Purkinje cell)) [PMID 22357600]
- Rbfox2 (located in nucleus (part of cortical layer I; part of interneuron)) [PMID 21177649]
- Rbfox2 (located in nucleus (part of heart)) [PMID 19075228]
- Rbfox2 (located in nucleus) [PMID 11401487]